The TMEM199 (TMEM199) Family (TC 9.B.206)

Transporter Classification Database family. Class 9: Incompletely Characterized Transport Systems; subclass 9.B: Putative transport proteins. 8 transport systems.

9.B.206.1.1  TMEM199 of 208 aas and 2 C-terminal TMSs. Involved in protein glycosylation and Golgi homeostasis (Jansen et al. 2016).
Example: TMEM199 of Homo sapiens
Protein: VMA12 (Q8N511) - Vacuolar ATPase assembly protein VMA12 - Homo sapiens (Human) - 2 TMS - Cytoplasmic vesicle / Multi-pass membrane protein

9.B.206.1.2  Vma12 family member of 302 aas and 2 C-termnal TMSs.
Example: Vma12 of Drosophila melanogaster (Fruit fly)
Protein: CG7071 (Q8SXS0) - CG7071, isoform A - Drosophila melanogaster (Fruit fly) - 2 TMS

9.B.206.1.3  TMEM199 homologue of 204 aas and 2 C-terminal TMSs.
Example: TMEM199 homologue of Mucor circinelloides (Mucormycosis agent) (Calyptromyces circinelloides)
Protein: S2JSX8 - Uncharacterized protein - Mucor circinelloides f. circinelloides (strain 1006PhL) (Mucormycosis agent) - 2 TMS

9.B.206.1.4  Uncharacterized protein of 251 aas and 2 TMSs
Example: UP of Dictyostelium discoideum (Slime mold)
Protein: DDB_G0290801 (Q54FJ8) - Uncharacterized protein - Dictyostelium discoideum (Slime mold) - 3 TMS

9.B.206.1.5  Uncharacterized protein of 252 aas and 2 C-terminal TMSs
Example: UP of Chlamydomonas reinhardtii (Chlamydomonas smithii)
Protein: CHLRE_10g438750v5 (A8IIR9) - Predicted protein - Chlamydomonas reinhardtii - 2 TMS

9.B.206.1.6  Uncharacterized protein of 213 aas and 2 C-terminal TMSs
Example: UP of Schistosoma mansoni (Blood fluke)
Protein: Smp_033620 (G4LVB1) - Putative uncharacterized protein - Schistosoma mansoni (Blood fluke) - 2 TMS

9.B.206.2.1  Vacuolar ATPase assembly protein of 215 aas and 2 TMSs, Vph2 or Vma12, a TMEM199 homologue (Jansen et al. 2016).
Example: Vph2 of Saccharomyces cerevisiae (Baker's yeast)
Protein: VPH2 (P32341) - Vacuolar ATPase assembly integral membrane protein VPH2 - Saccharomyces cerevisiae (strain ATCC 204508 / S288c) (Baker's yeast) - 2 TMS - Endoplasmic reticulum membrane / Multi-pass membrane protein

9.B.206.2.2  Vma12 of 205 aas and 2 TMSs
Example: VMa12 of Kluyveromyces marxianus
Protein: W0T9B7 - Vacuolar ATPase assembly integral membrane protein VPH2 - Kluyveromyces marxianus DMKU3-1042 - 2 TMS